Pathway: tRNA-queuosine biosynthesis
Organism: Brucella canis (strain ATCC 23365 / NCTC 10854 / RM-666)

Class: tRNA modification

Member: S-adenosylmethionine:tRNA ribosyltransferase-isomerase, gene queA (BCAN_A1110), UniProt A9M5A4, EC 2.4.99.17
  7-aminomethyl-7-carbaguanosine(34) in tRNA + S-adenosyl-L-methionine = epoxyqueuosine(34) in tRNA + adenine + L-methionine + 2 H(+) [RHEA:32155]
  Location: Cytoplasm
  Function: Transfers and isomerizes the ribose moiety from AdoMet to the 7-aminomethyl group of 7-deazaguanine (preQ1-tRNA) to give epoxyqueuosine (oQ-tRNA).
  Evidence for the pathway: by sequence model
Member: NADPH-dependent 7-cyano-7-deazaguanine reductase, gene queF (BCAN_A1204), UniProt A9M5J8, EC 1.7.1.13
  7-aminomethyl-7-carbaguanine + 2 NADP(+) = 7-cyano-7-carbaguanine + 2 NADPH + 3 H(+) [RHEA:13409]
  Location: Cytoplasm
  Evidence for the pathway: by sequence model
